SynGO synapse annotation of Otof
GO-CAM causal activity model. Organism: Mus musculus.
Rationale: Figure 2: Otoferlin (OTOF) binds calcium ions and interacts with Syntaxin1 and SNAP25 Figure 5: auditory inner hair cell (IHC) ribbon synapses develop normally in Oterfilin -/- mice Figure 6,S6: Calcium-triggered exocytosis is almost completely abolished in the absence of Otoferlin. Experimental description: M&M: "Electron Microscopy. Mouse cochleas were fixed as described" antibody: Authors used 3 different antibodies against OTOF throughout this study, the N14 antibody was used for EM. From supplemental M&M: "Two rabbit polyclonal antibodies and one mouse monoclonal antibody were generated against mouse otoferlin. The N14 immune serum was raised against the synthetic peptide GKTRSHKEEPQRQDEP (aa 196-211) located in the C2A-C2B interdomain, and the corresponding antibodies were affinity-purified."
Gene products: Otof

Annotated activities:
1. activity of Otof [direct assay, electron microscopy, immunodetection assay, knockout, patch-clamp recording, radioimmunoassay: PMID 17055430]
   part of: synaptic vesicle exocytosis (occurs in cochlear hair cell ribbon synapse) [PMID 17055430]